Caption: Spm catalyzes 3-succinoylpyridine (SP) to 6-hydroxy-3-succinoylpyridine (HSP) in the pyrrolidine pathway. Spm has three subunits SpmA, SpmB, SpmC, respectively binding three cofactors Mo-MCD, FAD, and [2Fe-2S] clusters. MoaE is crucial for Mo-MCD synthesis and Spm holoenzyme activity.
Paper: Functional Identification of a Novel Gene, moaE, for 3-Succinoylpyridine Degradation in Pseudomonas putida S16. Yi Jiang, et al. Sci Rep. 2015;5:13464. PMC4548258, F1
Pathway figure: Functional Identification of a Novel Gene, moaE, for 3-Succinoylpyridine Degradation in Pseudomonas putida S16
